MNXR151178: 3'-Phosphoadenylylsulfate:galactosylceramide 3'-sulfotransferase

Reaction: adenosine 3',5'-bisphosphate + Sulfatide = 3'-phosphoadenylyl sulfate + a cerebroside
Not balanced or not checked.
Compounds:
- adenosine 3',5'-bisphosphate (MNXM1103458; chebi:58343), C10H11N5O10P2, charge -4, SMILES NC1=NC=NC2=C1N=CN2[C@@H]1O[C@H](COP(=O)([O-])[O-])[C@@H](OP(=O)([O-])[O-])[C@H]1O
- Sulfatide (MNXM727408; keggC:C06125), C25H46NO11S*, charge 0, SMILES [*]C(=O)NC(CO[C@@H]1O[C@H](CO)[C@H](O)[C@H](OS(=O)(=O)O)[C@H]1O)C(O)/C=C/CCCCCCCCCCCCC
- 3'-phosphoadenylyl sulfate (MNXM1104555; chebi:58339), C10H11N5O13P2S, charge -4, SMILES NC1=NC=NC2=C1N=CN2[C@@H]1O[C@H](COP(=O)([O-])OS(=O)(=O)[O-])[C@@H](OP(=O)([O-])[O-])[C@H]1O
- a cerebroside (MNXM96917; metacycM:Cerebrosides), C10H17NO8*2, charge 0, SMILES [*]C(=O)N[C@@H](CO[C@@H]1O[C@H](CO)C(O)[C@H](O)[C@H]1O)[C@@H]([*])O
EC numbers: 2.8.2.11 (galactosylceramide sulfotransferase)

The same reaction in each source database:
- ModelSEED rxn06558 (3'-Phosphoadenylylsulfate:galactosylceramide 3'-sulfotransferase; R04017): 3-phosphoadenylylsulfate + Cerebroside = Adenosine 3-5-bisphosphate + H+ + Sulfatide
